Chlorogenic Acid
Sus scrofa, Comparative Toxicogenomics Database, MeSH D002726

Chlorogenic Acid results in decreased activity of protein:
- COMT (PMID 27270453)

Interactions in context:
- Chlorogenic Acid inhibits the reaction [Lipopolysaccharides results in increased expression of and results in increased secretion of CXCL8 protein] (PMID 27861533)
- Chlorogenic Acid inhibits the reaction [Lipopolysaccharides results in increased expression of CXCL8 mRNA] (PMID 27861533)
- Chlorogenic Acid inhibits the reaction [Mycotoxins results in decreased expression of GPX4 protein] (PMID 39137830)
- Chlorogenic Acid inhibits the reaction [Lipopolysaccharides results in increased expression of and results in increased secretion of IL6 protein] (PMID 27861533)
- Chlorogenic Acid inhibits the reaction [Lipopolysaccharides results in increased expression of IL6 mRNA] (PMID 27861533)
- Chlorogenic Acid inhibits the reaction [Lipopolysaccharides results in increased expression of PTGS2 mRNA] (PMID 27861533)
- Chlorogenic Acid inhibits the reaction [Lipopolysaccharides results in increased expression of TNF mRNA] (PMID 27861533)

Effects on cell and tissue processes:
- Chlorogenic Acid results in increased negative regulation of reactive oxygen species biosynthetic process, in Alveolar Epithelial Cells (PMID 39137830)
- Chlorogenic Acid inhibits the reaction [Mycotoxins results in increased positive regulation of apoptotic process], in Alveolar Epithelial Cells (PMID 39137830)
- Chlorogenic Acid inhibits the reaction [Lipopolysaccharides results in increased positive regulation of hydrogen peroxide biosynthetic process], in Intestines, Epithelial Cells, Cell Line (PMID 27861533)
- Chlorogenic Acid inhibits the reaction [Lipopolysaccharides results in increased positive regulation of reactive oxygen species biosynthetic process], in Intestines, Epithelial Cells, Cell Line (PMID 27861533)
- Chlorogenic Acid inhibits the reaction [Mycotoxins results in increased positive regulation of reactive oxygen species biosynthetic process], in Alveolar Epithelial Cells (PMID 39137830)
